CDC6: innate immunity interactions
Curated in InnateDB. Organism: Homo sapiens.

- E2F1 interacts with CDC6 (physical association; CDC6 dna). chromatin immunoprecipitation assay, epithelial cell, osteosarcoma cell line, PMID 28074012
- KDM4A interacts with CDC6 (transcriptional regulation; CDC6 dna). chromatin immunoprecipitation array, epithelial cell, osteosarcoma cell line, PMID 23168260